ZBTB7A: pathway-derived functional interactions
Reactome functional interaction network. Organism: Homo sapiens.

- ZBTB7A acts on [expression control] ANP32B, ARID3A, BHLHE40, BRD2, CBFA2T3, CEBPB, CTCFL, CUX1, DLK1, DVL1, GATA2, HES4, HIRA, HMGA1, HSPA1B, JUNB, JUND, KAT2B, KLF16, KMT2C, LYL1, MAFG, MAPK1, MDK, MEPCE, MYC, NCOA3, NFIC, NR5A1, NR6A1, NRARP, PDLIM7, PHF13, PHF19, POLR2J3, PRAME, PRDM15, PRMT1, QKI, RCOR2, RREB1, RTN4, SDF2L1, SOCS1, SRPK2, STMN1, TADA3, TGFB1, THAP7, TRAF4, VEGFA, ZBTB37, ZBTB7B, ZFTA, ZNF280B, ZNF823.